Organism: Rattus norvegicus
Source: PhosphoSitePlus kinase-substrate dataset
Notation: residue and position, then seven residues on each side, with modifiable residues in lower case

Substrates (1):
- Rbm20 (RNA binding motif protein 20): S638 YGPERPRsRsPMsRs (in vivo and in vitro, human kinase); S640 PERPRsRsPMsRsLS (in vivo and in vitro, human kinase)

Kinase: Clk1 (CDC-like kinase 1)
